Organism: Deinococcus geothermalis (strain DSM 11300 / CIP 105573 / AG-3a)

Sub-pathway: succinate from succinyl-CoA (ligase route)
Step 1 of 1: Succinate--CoA ligase [ADP-forming] subunit beta, gene sucC (Dgeo_1088), UniProt Q1IZE7, EC 6.2.1.5
  succinyl-CoA + ADP + phosphate => succinate + ATP + CoA [RHEA:17661]
  succinyl-CoA + GDP + phosphate => GTP + succinate + CoA [RHEA:22120]
  Cofactors: Mg(2+)
  Evidence for the pathway: by sequence model

Pathway: tricarboxylic acid cycle (carbohydrate metabolism) in Deinococcus geothermalis (strain DSM 11300 / CIP 105573 / AG-3a).
